PhoP, Short-chain dehydrogenases/reductase (MITE MITE0000164; uniprot UPI00205EBDF6, genpept UPG58745.1)

Previously referenced retired MIBiG ID BGC0003093.

Reaction 1: reduction. PhoP is a short-chain dehydrogenases/reductase responsible for a reductive cyclisation step in the biosynthesis of phomoxanthone A
  C[C@@H]1CC(=O)C(C(=O)c2c(O)cccc2O)=C(CO)C1=O => C[C@@H]1CC(O)=C2C(=O)c3c(O)cccc3O[C@]2(CO)[C@@H]1O [intermediate]
  reaction SMARTS: [#6:1]/[#6@:2]1-[#6:20](=[#8:21])-[#6:17](-[#6:18]-[#8:19])=[#6:6](-[#6:7](-[#6:9]2:[#6:15](-[#8:16]):[#6:14]:[#6:13]:[#6:12]:[#6:10]:2-[#8:11])=[#8:8])-[#6:4](=[#8:5])-[#6:3]-1>>[#6:1]/[#6@:2]1-[#6@@:20](/[#8:21])-[#6@:17]2(-[#8:11]-[#6:10]3:[#6:9](:[#6:15](:[#6:14]:[#6:13]:[#6:12]:3)-[#8:16])-[#6:7](=[#8:8])-[#6:6]-2=[#6:4](-[#8:5])-[#6:3]-1)/[#6:18]-[#8:19]
  evidence: Heterologous expression; doi:10.1021/acs.orglett.2c01050

References: doi:10.1021/acs.orglett.2c01050